Organism: Salmonella newport (strain SL254)

Sub-pathway: 3-deoxy-D-manno-octulosonate from D-ribulose 5-phosphate
Step 2 of 3: 2-dehydro-3-deoxyphosphooctonate aldolase, gene kdsA (SNSL254_A1903), UniProt B4SUF8, EC 2.5.1.55
  D-arabinose 5-phosphate + phosphoenolpyruvate + H2O = 3-deoxy-alpha-D-manno-2-octulosonate-8-phosphate + phosphate [RHEA:14053]
  Location: Cytoplasm
  Evidence for the pathway: by sequence model

Pathway: 3-deoxy-D-manno-octulosonate biosynthesis (carbohydrate biosynthesis) in Salmonella newport (strain SL254).
